SynGO synapse annotation of Map1lc3a
GO-CAM causal activity model. Organism: Rattus norvegicus.
Rationale: Fig. 3b shows that LC3 copurifies with postsynaptic densities. Fig. 3 g-i shows colocalization of LC3 with the postsynaptic protein caldendrin. Microscopy does not allow exact localization to either post- or presynapse.. Experimental description: Hippocampal neuronal cultures from 18 day-old embryonic rats were prepared. p 968

Annotated activities:
1. activity of Map1lc3a [PMID 15095872]
   occurs in: synapse (part of glutamatergic synapse (part of hippocampal formation)) [PMID 15095872]

Gene products: Map1lc3a